RRM2: innate immunity interactions
Curated in InnateDB. Organism: Homo sapiens.

- RRM2 interacts with ELAVL1 (physical association; RRM2 rna). anti bait coimmunoprecipitation, epithelial cell, cervical cell line, PMID 19322201